Death receptor and mitochondrial apoptosis signaling pathways and blocking TNFR1-mediated apoptosis by c-FLIP
c-FLIP, a Novel Biomarker for Cancer Prognosis, Immunosuppression, Alzheimer’s Disease, Chronic Obstructive Pulmonary Disease (COPD), and a Rationale Therapeutic Target. Ahmad R Safa, et al. Biomark J. ;5(1):4. PMC7189798, F2

Death receptor and mitochondrial apoptosis signaling pathways and blocking TNFR1-mediated apoptosis by c-FLIP. TNF-α binds to its receptor TNFR1, which results in formation of Complex I containing TNFR1, TRADD, TRAF2 and RIP. Complex I mediates the NF-κB activation pathway and occurs through the MEKK3-IKK-IκB-NF-κB cascade, leading to the expression of c-FLIPL and c-FLIPS isoforms. TNF-α treatment through Complex I also activates JNK and ERK through the MAPK signaling pathway. The ubiquitin-E3-ligase ITCH promotes the ubiquitylation and proteasomal degradation of c-FLIP isoforms. As a result of degradation, levels of c-FLIP protein isoforms decrease. Complex II consists of RIP, TRADD, FADD, and procaspase-8. Caspase-8 is autoactivated and activates caspases-3 and -7, there by triggering apoptosis. Caspase-8 induces cleavage of the proapoptotic protein Bid to truncated Bid (tBid) which activates the mitochondrial apoptosis pathway that involves the release of cytochrome c and Smac/DIABLO from the mitochondria. Cytochrome c binds to Apaf1 to activate caspase-9-mediated executor caspases (Modified and updated from Safa).

Possible Homo sapiens genes, matched automatically to the figure's text: TRADD, BCL2, ITCH, FADD, TRAF2
Possible Mus musculus genes, matched automatically to the figure's text: Tradd, Bcl2, Bc1, ap, Apk, Itch, Fadd, Rip, Traf2
